SRV2 (SGD:S000005082)
Organism: Saccharomyces cerevisiae S288C
Type: Gene Ontology causal activity model

Annotated activities:
- SRV2 has actin binding [direct assay: PMID 19201756]
- SRV2 has adenylate cyclase binding; input CYR1 [direct assay: PMID 2184942]
- SRV2 acts in actin filament depolymerization [direct assay: PMID 26458246]
- SRV2 acts in actin filament organization [mutant phenotype: PMID 19201756]
- SRV2 acts in actin filament severing [direct assay: PMID 23135996]
- SRV2 acts in positive regulation of actin filament depolymerization [direct assay: PMID 26458246]
- SRV2 acts in regulation of actin filament polymerization [mutant phenotype: PMID 30639852]
- SRV2 acts in positive regulation of mitochondrial fission [mutant phenotype: PMID 30639852]
- SRV2 acts in Ras protein signal transduction [mutant phenotype: PMID 9774417]
Other statements:
- SRV2 (located in actin cortical patch) [direct assay: PMID 8552082]
- SRV2 (located in mating projection tip) [high throughput direct assay: PMID 19053807]